IDH3G (Homo sapiens): relations recorded in Recon X
The pairs below are inferred automatically from reactions and complexes. Any citations are for those, not for the pair itself.

IDH3G catalyses a step that follows the step catalysed by ABCD1 [PMID 10601238, 14555658, 14598172]; ACO2 [PMID 1052766, 1946331, 4336621, 10419470, 10601238, 14555658 and 8 more]; ALDH1B1 [PMID 9866202, 10521434, 10601238, 14555658, 16489927]; ALDH2 [PMID 9866202, 10521434, 10601238, 14555658, 16489927]; ALDH3A2 [PMID 9866202, 10521434, 10601238, 14555658, 16489927]; ALDH7A1 [PMID 9866202, 10521434, 10601238, 14555658, 16489927]; ALDH9A1 [PMID 9866202, 10521434, 10601238, 14555658, 16489927]; QDPR [PMID 10601238, 14555658, 15263083, 16511074]; XDH [PMID 9866202, 10521434, 10601238, 14555658, 16489927, 18484410].
IDH3G catalyses a step that precedes the step catalysed by ABAT [PMID 4336621, 7721088, 7851425, 10407778, 10601238, 14555658 and 6 more]; ABCD1 [PMID 10601238, 14555658, 14598172]; ACO1 [PMID 8087205, 10601238, 14555658]; ACO2 [PMID 8087205, 10601238, 14555658]; ALDH4A1 [PMID 454616, 2088925, 10601238, 14555658, 15663181]; BCAT2 [PMID 4336621, 6933702, 9165094, 10601238, 11264579, 12269802 and 6 more]; DLD [PMID 1542694, 4336621, 10601238, 11477096, 14555658, 16737955 and 8 more]; DLST [PMID 1542694, 4336621, 10601238, 11477096, 14555658, 16737955 and 8 more]; FASN [PMID 4424886, 4441366, 5099217, 8329439, 10585886, 10601238 and 4 more]; GLUD2 [PMID 429360, 3368458, 4336621, 8207021, 10601238, 11903050 and 8 more]; GOT2 [PMID 754189, 1973834, 3346220, 4336621, 6930651, 7460273 and 12 more]; IDH1 [PMID 9866202, 10601238, 14555658, 16489927]; IDH2 [PMID 9866202, 10601238, 14555658, 16489927]; OAT [PMID 9514741, 10601238, 14555658]; OGDH [PMID 1542694, 4336621, 10601238, 11477096, 14555658, 16737955 and 8 more]; PDHX [PMID 1542694, 10601238, 14555658]; SLC25A11 [PMID 4336621, 4687397, 8597574, 10601238, 14555658, 14598172 and 8 more]; SLC25A21 [PMID 4336621, 10601238, 11083877, 14555658, 16737955, 17432878 and 3 more]; TAT [PMID 1973834, 10601238, 14555658].
IDH3G controls consumption of isocitrate(3-) [PMID 10601238, 14555658].
IDH3G controls production of 2-oxoglutarate(2-) [PMID 4336621, 10601238, 14555658, 16737955, 17432878, 18806796 and 2 more].
IDH3G is in a complex with IDH3A [PMID 14555658, 14681455, 28098230, 28139779]; IDH3B [PMID 14555658, 14681455, 28098230, 28139779].